DNA Damage/Telomere Stress Induced Senescence

Organism: Homo sapiens
Source: Reactome R-HSA-2559586

Part of: Cellular Senescence
Sub-pathways:
- Formation of Senescence-Associated Heterochromatin Foci (SAHF)

Reactive oxygen species (ROS), whose concentration increases in senescent cells due to oncogenic RAS-induced mitochondrial dysfunction (Moiseeva et al. 2009) or due to environmental stress, cause DNA damage in the form of double strand breaks (DSBs) (Yu and Anderson 1997). In addition, persistent cell division fueled by oncogenic signaling leads to replicative exhaustion, manifested in critically short telomeres (Harley et al. 1990, Hastie et al. 1990). Shortened telomeres are no longer able to bind the protective shelterin complex (Smogorzewska et al. 2000, de Lange 2005) and are recognized as damaged DNA.
The evolutionarily conserved MRN complex, consisting of MRE11A (MRE11), RAD50 and NBN (NBS1) subunits, binds DSBs (Lee and Paull 2005) and shortened telomeres that are no longer protected by shelterin (Wu et al. 2007). Once bound to the DNA, the MRN complex recruits and activates ATM kinase (Lee and Paull 2005, Wu et al. 2007), leading to phosphorylation of ATM targets, including TP53 (p53) (Banin et al. 1998, Canman et al. 1998, Khanna et al. 1998). TP53, phosphorylated on serine S15 by ATM, binds the CDKN1A (also known as p21, CIP1 or WAF1) promoter and induces CDKN1A transcription (El-Deiry et al. 1993, Karlseder et al. 1999). CDKN1A inhibits the activity of CDK2, leading to G1/S cell cycle arrest (Harper et al. 1993, El-Deiry et al. 1993).
SMURF2 is upregulated in response to telomere attrition in human fibroblasts and induces senecscent phenotype through RB1 and TP53, independently of its role in TGF-beta-1 signaling (Zhang and Cohen 2004). The exact mechanism of SMURF2 involvement is senescence has not been elucidated.
PMID: 9733514, 15790808, 9733515, 9357549, 8242752, 19528227, 15574587, 9843217, 10037601, 10669743, 8242751, 16166375, 2392154, 17694070, 2342578

Steps in order:

Reaction 1: Telomere shortening during replicative exhaustion
In somatic cells where telomerase is not active, telomeric DNA shortens with each cell division (Harley et al. 1990, Hastie et al. 1990). This may be especially pronounced in cells undergoing replicative exhaustion due to oncogenic signaling-driven cell division. The shelterin complex, which protects telomeres from being recognized as double strand DNA breaks (reviewed by de Lange 2005), binds telomeric DNA through interaction of its subunits TREF1 (TRF1) and TREF2 (TRF2) with long TTAGGG repeat tracts (Smogorzewska et al. 2000). Telomere shortening due to replicative exhaustion results in a decreased number of TTAGGG repeats, which negatively impacts shelterin binding to telomeric DNA.
Reaction: Extended And Processed Telomere End and Associated DNA Binding and Packaging Protein Complex Folded Into Higher Order Structure -> Shelterin complex + Shortened telomere + POT1
Compartment: nucleoplasm
Where:
  Extended And Processed Telomere End and Associated DNA Binding and Packaging Protein Complex Folded Into Higher Order Structure = complex of 3 Shelterin complex, Extended And Processed Telomere End Folded Into Higher Order Structure, POT1, Nucleosome (H3.1t)
  Shelterin complex = complex of TINF2, ACD, TERF1 homodimer, POT1, 2 TERF2IP, TERF2 homodimer
  TERF1 homodimer = complex of 2 TERF1
  TERF2 homodimer = complex of 2 TERF2
  Extended And Processed Telomere End Folded Into Higher Order Structure = complex of NNNNNNNNNNNTTAGGGTTATTAGGGTTATTAGGGTTA - 3' (in human), ligated C-strand Okazaki fragment
  Nucleosome (H3.1t) = complex of 2 HIST1H4 (H4C1), 2 Histone H2B, 2 HIST3H3 (H3-4), 2 Histone H2A
  Histone H2B = any of HIST1H2BK, HIST3H2BB, HIST1H2BA (H2BC1), HIST1H2BC (H2BC4), HIST1H2BD (H2BC5), HIST1H2BL, HIST1H2BN, HIST1H2BM, HIST1H2BB (H2BC3), HIST1H2BH (H2BC9), HIST1H2BO, HIST2H2BE, HIST1H2BJ, H2BFS (H2BC12L)
  Histone H2A = any of Histone H2A-Bbd (H2AB1), HIST1H2AB (H2AC4), HIST1H2AJ, HIST1H2AD (H2AC7), HIST1H2AC (H2AC6), HIST2H2AA3, HIST2H2AC, H2AFJ (H2AJ), H2AFV (H2AZ2), H2AFX (H2AX)
PMID: 10669743, 16166375, 2392154, 2342578
Follows, from another pathway: Incorporation Of Extended And Processed Telomere End Into Associated Protein Structure (in Packaging Of Telomere Ends); Incorporation Of Extended And Processed Telomere End Into Higher Order T-Loop And Associated Protein Structure (in Packaging Of Telomere Ends)
Leads to: step 2

Reaction 2: MRN complex binds shortened telomeres
The MRN complex (MRE11:RAD50:NBS1 also known as MRE11A:RAD50:NBN) binds telomeric DNA, and MRN association with telomeric DNA is mutually exclusive with shelterin binding (Wu et al. 2007).
Reaction: MRN + Shortened telomere -> Shortened telomere:MRN
Compartment: nucleoplasm
Where:
  MRN = complex of MRE11A, NBN, RAD50
  Shortened telomere:MRN = complex of MRN, Shortened telomere
PMID: 17694070
Leads to: step 3

Reaction 3: MRN complex bound to shortened telomeres recruits ATM
Activation of ATM kinase in response to shortened telomeres requires association of ATM dimers with the MRN complex bound to DNA ends. MRN subunit RAD50 is essential for ATM dimer binding (Lee and Paull 2005, Wu et al. 2007). Dissociation of the shelterin complex from telomeres activates ATM (Karlseder et al. 1999), consistent with a mutually exclusive binding of shelterin and MRN to telomeric DNA (Wu et al. 2007).
Reaction: Shortened telomere:MRN + ATM dimer:KAT5 -> Shortened telomere:MRN:ATM dimer:KAT5
Compartment: nucleoplasm
Where:
  ATM dimer:KAT5 = complex of KAT5, dimeric ATM kinase
  dimeric ATM kinase = complex of 2 ATM
  Shortened telomere:MRN:ATM dimer:KAT5 = complex of Shortened telomere:MRN, ATM dimer:KAT5
PMID: 10037601, 15790808, 17694070
Leads to: step 4

Reaction 4: KAT5 acetylates ATM at shortened telomeres
The histone acetyltransferase Tip60 (KAT5), in addition to forming a histone acetyltransferase complex with NuA4, forms another complex with ATM dimers. The ATM dimer:KAT5 complex is formed in the absence of DNA damage, but the acetyltransferase activity of KAT5 is activated by double strand DNA breaks (DNA DSBs) (Sun et al. 2005). The activation of KAT5 at shortened telomeres has not been experimentally studied, but KAT5 is assumed to be recruited to shortened telomeres, together with ATM, based on the analogy with ATM activation at DNA DSBs. It is likely that at shortened telomeres, similar to DNA DSBs, the MRN complex targets KAT5 to chromatin, where KAT5 associates with histone H3 trimethylated on lysine 10 (commonly known as H3K9me3 mark). Besides the MRN complex, the ability of KAT5 to access H3K9me3 depends on the DNA damage-induced displacement of HP1beta (CBX1) from H3K9me3 (Ayoub et al. 2008). Similar to DNA DSBs, HP1beta is also displaced from unprotected telomeres (Koering et al. 2002). Binding to H3K9me3 activates the acetyltransferase activity of KAT5 (Sun et al. 2009). KAT5 acetylates ATM on lysine residue K3016 in the highly conserved C-terminal FATC domain of ATM. ATM acetylation is likely needed for the activation of ATM kinase activity at shortened telomeres, as it needed for ATM activation at DNA DSBs (Sun et al. 2007).
Reaction: Shortened telomere:MRN:ATM dimer:KAT5 + 2 Ac-CoA -> 2 CoA + Shortened telomere:MRN:Ac-K3016-ATM dimer:KAT5
Compartment: nucleoplasm
Catalyst: Shortened telomere:MRN:ATM dimer:KAT5, acetyltransferase activity (active unit: KAT5) (EC 2.3.1)
Where:
  Ac-CoA = acetyl-CoA(4-)
  CoA = coenzyme A(4-)
  Shortened telomere:MRN:Ac-K3016-ATM dimer:KAT5 = complex of KAT5, Ac-K3016-ATM dimer, Shortened telomere:MRN
  Ac-K3016-ATM dimer = complex of 2 Ac-K3016-ATM
  Ac-K3016-ATM: with N6-acetyl-L-lysine at 3016
PMID: 16141325, 18438399, 19783983, 17923702, 12393752
Leads to: step 5

Reaction 5: MRN bound to shortened telomeres activates ATM
MRN bound to shortened telomeres promotes dissociation of ATM dimers to ATM monomers which is accompanied by ATM autophosphorylation on serine residue S1981. Dissociation of ATM dimers requires the ATP-dependent DNA-helicase activity of the MRN subunit RAD50 (Lee and Paull 2005, Wu et al. 2007).
Reaction: Shortened telomere:MRN:Ac-K3016-ATM dimer:KAT5 + 2 ATP -> 2 ADP + Shortened telomere:MRN:KAT5:p-S1981,Ac-K3016-ATM + p-S1981,Ac-K3016-ATM
Compartment: nucleoplasm
Catalyst: Shortened telomere:MRN:Ac-K3016-ATM dimer:KAT5, protein serine/threonine kinase activity (active unit: Ac-K3016-ATM dimer) (EC 2.7.11.-)
Where:
  Shortened telomere:MRN:KAT5:p-S1981,Ac-K3016-ATM = complex of KAT5, Shortened telomere:MRN, p-S1981,Ac-K3016-ATM
  p-S1981,Ac-K3016-ATM: with O-phospho-L-serine at 1981, N6-acetyl-L-lysine at 3016
PMID: 15790808, 17694070
Leads to: step 11
Leads on, in another pathway, to: ATM phosphorylates TTC5 (in Regulation of TP53 Activity through Methylation)

Reaction 6: DSB inducing agents induce double strand DNA breaks
Reactive oxygen species (ROS) induce DNA double-strand breaks (DSBs) (Yu and Anderson 1997) in cells undergoing oxidative stress. In addition to ROS, DSBs can also be directly generated by ionizing radiation. Agents that interfere with the progression of replication forks, such as topoisomerase poisons used in chemotherapy, induce DSBs indirectly (Curtin 2012).
Reaction: DSB inducing agents + Double Strand DNA -> DNA double-strand break ends
Compartment: nucleoplasm
Where:
  DSB inducing agents = any of ROS, alpha-particle, proton, e-, X-ray, photon
  ROS = reactive oxygen species
  e- = electron
  X-ray = photon
PMID: 23175119, 9357549
Leads to: step 7

Reaction 7: MRN complex binds DNA double strand breaks
The MRN complex (MRE11A:RAD50:NBN) binds to DNA ends found at double-strand breaks (DNA DSBs) (Lee and Paull 2005). In budding yeast, the Mre11:Rad50:Xrs2 complex, homologous to human MRN, rapidly localizes to DNA breaks (Shroff et al. 2004, Lisby et al. 2004).
Reaction: DNA double-strand break ends + MRN -> DNA DSBs:MRN
Compartment: nucleoplasm
Where:
  DNA DSBs:MRN = complex of DNA double-strand break ends, MRN
PMID: 15458641, 15790808, 15369670
Follows, from another pathway: Association of RAD50:MRE11A complex with NBN (NBS1) via MRE11A interaction (in Sensing of DNA Double Strand Breaks)
Leads to: step 8
Leads on, in another pathway, to: HDR through MMEJ (alt-NHEJ); MRN complex binds RBBP8 (in HDR through MMEJ (alt-NHEJ))

Reaction 8: MRN complex bound to DNA ends recruits ATM
Activation of ATM kinase in response to DNA damage in the form of DNA double-strand breaks (DSBs) requires association of ATM dimers with the MRN complex bound to DNA ends. MRN subunit RAD50 is essential for ATM dimer binding (Lee and Paull 2005, Wu et al. 2007). ATM dimer exists in a preformed complex with KAT5 (Tip60) histone acetyltransferase (Sun et al. 2005).
Reaction: DNA DSBs:MRN + ATM dimer:KAT5 -> DNA DSBs:MRN:ATM dimer:KAT5
Compartment: nucleoplasm
Where:
  DNA DSBs:MRN:ATM dimer:KAT5 = complex of dimeric ATM kinase, KAT5, DNA DSBs:MRN
PMID: 16141325, 15790808, 17694070
Leads to: step 9

Reaction 9: KAT5 acetylates ATM at DNA DSBs
The histone acetyltransferase Tip60 (KAT5), in addition to forming a histone acetyltransferase complex with NuA4, forms another complex with ATM dimers. The ATM dimer:KAT5 complex is formed in the absence of DNA damage, but the acetyltransferase activity of KAT5 is activated by double-strand DNA breaks (DNA DSBs) (Sun et al. 2005). In response to DNA DSBs, the MRN complex targets KAT5 to chromatin, where KAT5 associates with histone H3 trimethylated on lysine 10 (commonly known as H3K9me3 mark). Besides the MRN complex, the ability of KAT5 to access H3K9me3 depends on the DNA damage-induced displacement of HP1beta (CBX1) from H3K9me3 (Ayoub et al. 2008). Binding to H3K9me3 activates the acetyltransferase activity of KAT5 (Sun et al. 2009). KAT5 acetylates ATM on lysine residue K3016 in the highly conserved C-terminal FATC domain of ATM. ATM acetylation is needed for the activation of ATM kinase activity in response to DNA damage (Sun et al. 2007).
Reaction: 2 Ac-CoA + DNA DSBs:MRN:ATM dimer:KAT5 -> DNA DSBs:MRN:Ac-K3016-ATM dimer:KAT5 + 2 CoA
Compartment: nucleoplasm
Catalyst: DNA DSBs:MRN:ATM dimer:KAT5, acetyltransferase activity (active unit: KAT5) (EC 2.3.1)
Where:
  DNA DSBs:MRN:Ac-K3016-ATM dimer:KAT5 = complex of KAT5, Ac-K3016-ATM dimer, DNA DSBs:MRN
PMID: 16141325, 18438399, 19783983, 17923702
Leads to: step 10

Reaction 10: MRN activates ATM
MRN promotes dissociation of ATM dimers to ATM monomers which is accompanied by ATM trans-autophosphorylation on serine residue S1981 (Bakkenist et al. 2003, Du et al. 2014). ATM autophosphorylation at serine residues S367 and S1893 is also implicated in ATM activation (Kozlov et al. 2006). Dissociation of ATM dimers requires the ATP-dependent DNA-helicase activity of the MRN subunit RAD50 (Lee and Paull 2005). KAT5 (Tip60)-mediated acetylation of ATM dimers at lysine K3016 is a prerequisite for ATM kinase activity (Sun et al. 2007). Upon the dissociation of ATM dimers induced by DNA double-strand breaks (DSBs), a fraction of activated ATM is retained at DSB sites, co-localizing with the MRN complex (Andegeko et al. 2001, Uziel et al. 2003) at ionizing radiation-induced foci (IRIF). MRN facilitates the binding of a portion of ATM substrates to ATM (Lee and Paull 2004).
After DSBs are repaired, ATM is dephosphorylated by an unidentified PP2A phosphatase complex, leading to dimer reformation (Goodarzi et al. 2004).
Reaction: DNA DSBs:MRN:Ac-K3016-ATM dimer:KAT5 + 2 ATP -> 2 ADP + DNA DSBs:MRN:p-S1981,Ac-K3016-ATM:KAT5 + p-S1981,Ac-K3016-ATM
Compartment: nucleoplasm
Catalyst: DNA DSBs:MRN:Ac-K3016-ATM dimer:KAT5, protein serine/threonine kinase activity (active unit: Ac-K3016-ATM dimer) (EC 2.7.11.-)
Where:
  DNA DSBs:MRN:p-S1981,Ac-K3016-ATM:KAT5 = complex of KAT5, p-S1981,Ac-K3016-ATM, DNA DSBs:MRN
PMID: 15510216, 16858402, 25240135, 12556884, 15064416, 11454856, 14532133, 15790808, 17923702
Leads to: step 11
Leads on, in another pathway, to: Phosphorylation of COP1 at Ser-387 by ATM (in Autodegradation of the E3 ubiquitin ligase COP1); ATM phosphorylates MDM2 (in Stabilization of p53); ATM phosphorylates NBN (in Recruitment and ATM-mediated phosphorylation of repair and signaling proteins at DNA double strand breaks); ATM phosphorylates PIDD1 (in TP53 Regulates Transcription of Caspase Activators and Caspases); Recruitment and ATM-mediated phosphorylation of repair and signaling proteins at DNA double strand breaks; ATM phosphorylates TTC5 (in Regulation of TP53 Activity through Methylation); Activated ATM phosphorylates ABL1 (in Recruitment and ATM-mediated phosphorylation of repair and signaling proteins at DNA double strand breaks); ATM phosphorylates ZNF420 (in TP53 Regulates Transcription of Genes Involved in Cytochrome C Release); ATM phosphorylates DYRK2 (in Regulation of TP53 Activity through Phosphorylation)

Reaction 11: ATM phosphorylates TP53 at S15
In response to DNA double strand breaks, serine at position 15 of the TP53 (p53) tumor suppressor protein is rapidly phosphorylated by the ATM kinase. This serves to stabilize the p53 protein. A rise in the levels of the p53 protein induces the expression of p21 cyclin-dependent kinase inhibitor. This prevents the normal progression from G1 to S phase, thus providing a check on replication of damaged DNA (Banin et al. 1998, Canman et al. 1998, Khanna et al. 1998).
Reaction: TP53 Tetramer + 4 ATP -> 4 ADP + p-S15-TP53 Tetramer
Compartment: nucleoplasm
Catalyst: p-S1981,Ac-K3016-ATM, protein serine/threonine kinase activity (EC 2.7.11.-)
Where:
  TP53 Tetramer = complex of 4 TP53
  p-S15-TP53 Tetramer = complex of 4 p-S15-TP53
  p-S15-TP53: with O-phospho-L-serine at 15
PMID: 9733514, 9843217, 9733515
Follows, from another pathway: TP53 forms homotetramers (in Regulation of TP53 Expression)
Leads to: step 12
Leads on, in another pathway, to: PLK3 phosphorylates TP53 (in Regulation of TP53 Activity through Phosphorylation); CHEK1 phosphorylates TP53 (in G2/M DNA damage checkpoint); CHEK2 phosphorylates TP53 (in Stabilization of p53)

Reaction 12: TP53 binds the CDKN1A promoter
TP53 (p53), stabilized by ATM-mediated phosphorylation on S15 (Karlseder et al. 1999) binds CDKN1A (p21) promoter (El-Deiry et al. 1993).
Reaction: p21 gene (CDKN1A) + p-S15-TP53 Tetramer -> p-S15-TP53 Tetramer:CDKN1A Gene
Compartment: nucleoplasm
Where:
  p-S15-TP53 Tetramer:CDKN1A Gene = complex of p21 gene (CDKN1A), p-S15-TP53 Tetramer
PMID: 10037601, 8242752
Follows, from another pathway: CHEK2 phosphorylates TP53 (in Stabilization of p53); CHEK1 phosphorylates TP53 (in G2/M DNA damage checkpoint)
Leads to: step 14, step 13

Reaction 13: EP400 binds CDKN1A promoter
EP400 (p400) binds to a CDKN1A promoter region that overlaps with the distal TP53-binding site and can co-localize with TP53 on CDKN1A promoter (Chan et al. 2005).
Reaction: p-S15-TP53 Tetramer:CDKN1A Gene + EP400 -> EP400:p-S15-TP53 Tetramer:CDKN1A Gene
Compartment: nucleoplasm
Where:
  EP400:p-S15-TP53 Tetramer:CDKN1A Gene = complex of p-S15-TP53 Tetramer:CDKN1A Gene, EP400
PMID: 15655109
Leads to: step 14

Reaction 14: Transcriptional activation of CDKN1A by TP53 is inhibited by EP400
CDKN1A (p21) is transcriptionally activated by TP53 (p53) after DNA damage (el-Deiry et al. 1993). EP400 (p400) binds to a CDKN1A promoter region that overlaps with the distal TP53-binding site and can co-localize with TP53 on CDKN1A promoter. The presence of EP400 results in the downregulation of CDKN1A transcription without affecting the phosphorylation of TP53 on serine S15 (Chan et al. 2005).
Reaction: p21 gene (CDKN1A) -> CDKN1A
Compartment: nucleoplasm
Activated by: p-S15-TP53 Tetramer:CDKN1A Gene (active unit: p-S15-TP53 Tetramer)
Negative regulators: EP400:p-S15-TP53 Tetramer:CDKN1A Gene (active unit: EP400)
PMID: 15655109, 8242752
Leads to: step 15, step 16

Reaction 15: Inactivation of Cyclin E:Cdk2 complexes by p27/p21
During G1, the activity of cyclin-dependent kinases (CDKs) is controlled by the CDK inhibitors (CKIs) CDKN1A (p21) and CDKN1B (p27), thereby preventing premature entry into S phase (see Guardavaccaro and Pagano, 2006). The efficient recognition and ubiquitination of p27 by the SCF (Skp2) complex requires the formation of a trimeric complex containing p27 and cyclin E/A:Cdk2.
Reaction: p21,p27 + Cyclin E:Cdk2 complexes -> Cyclin E:CDK2:p21,p27
Compartment: nucleoplasm
Catalyst: p21,p27, cyclin-dependent protein serine/threonine kinase inhibitor activity
Where:
  p21,p27 = any of CDKN1A, CDKN1B
  Cyclin E:Cdk2 complexes = complex of Cdk2, Cyclin E
  Cyclin E = any of CCNE2, CCNE1
  Cyclin E:CDK2:p21,p27 = complex of p21,p27, Cyclin E:Cdk2 complexes
PMID: 16262255, 10323868, 16600864, 8242751
Follows, from another pathway: PCBP4 modulates CDKN1A translation (in Transcriptional activation of cell cycle inhibitor p21); Translocation of Cyclin E:Cdk2 complex to the nucleus (in Cyclin E associated events during G1/S transition); Translocation of p21 to the nucleus (in Cyclin E associated events during G1/S transition); Translocation of p27 to the nucleoplasm (in Cyclin E associated events during G1/S transition); Dephosphorylation of Cyclin E:Cdk2 complexes by Cdc25A (in Cyclin E associated events during G1/S transition)
Leads on, in another pathway, to: Cyclin E/A:Cdk2-mediated phosphorylation of p27/p21 (in SCF(Skp2)-mediated degradation of p27/p21)

Reaction 16: Inactivation of Cyclin A:Cdk2 complexes by p27/p21
During G1, the activity of cyclin-dependent kinases (CDKs) is controlled by the CDK inhibitors (CKIs) CDKN1A (p21) and CDKN1B (p27), thereby preventing premature entry into S phase (Guardavaccaro and Pagano, 2006).
Reaction: p21,p27 + CCNA:CDK2 -> Cyclin A:Cdk2:p21/p27 complex
Compartment: nucleoplasm
Catalyst: p21,p27, cyclin-dependent protein serine/threonine kinase inhibitor activity
Where:
  CCNA:CDK2 = complex of Cdk2, CCNA
  CCNA = any of CCNA1, CCNA2
  Cyclin A:Cdk2:p21/p27 complex = complex of p21,p27, CCNA:CDK2
PMID: 10323868, 8242751, 7624798
Follows, from another pathway: PCBP4 modulates CDKN1A translation (in Transcriptional activation of cell cycle inhibitor p21); Translocation of p21 to the nucleus (in Cyclin E associated events during G1/S transition); Translocation of p27 to the nucleoplasm (in Cyclin E associated events during G1/S transition); Translocation of Cyclin A:Cdk2 complexes to the nucleus (in Cyclin A:Cdk2-associated events at S phase entry)
Leads on, in another pathway, to: Cyclin E/A:Cdk2-mediated phosphorylation of p27/p21 (in SCF(Skp2)-mediated degradation of p27/p21); CDKN1A (p21) prevents association of Cyclin A:Cdk2 with Cdh1 (in Senescence-Associated Secretory Phenotype (SASP)); Cyclin A:Cdk2 mediated phosphorylation of p27/p21 (in Cyclin A:Cdk2-associated events at S phase entry)

Genes (sub-pathways included) (60): ACD, ASF1A, ATM, CABIN1, CCNA1, CCNA2, CCNE1, CCNE2, CDK2, CDKN1A, CDKN1B, EP400, H1-0, H1-1, H1-2, H1-3, H1-4, H1-5, H2AB1, H2AC14, H2AC18, H2AC20, H2AC4, H2AC6, H2AC7, H2AJ, H2AX, H2AZ2, H2BC1, H2BC11, H2BC12, H2BC12L, H2BC13, H2BC14, H2BC15, H2BC17, H2BC21, H2BC26, H2BC3, H2BC4, H2BC5, H2BC9, H3-4, H4C1, HIRA, HMGA1, HMGA2, KAT5, LMNB1, MRE11, NBN, POT1, RAD50, RB1, TERF1, TERF2, TERF2IP, TINF2, TP53, UBN1